A KEGG ortholog group

Reactions catalysed:
  CoA + H2O <=> Pantetheine 4'-phosphate + Adenosine 3',5'-bisphosphate (R10747)

Pathways:
  Peroxisome (map04146)

Functional classification:
  Enzymes > 3. Hydrolases > 3.6  Acting on acid anhydrides > 3.6.1  In phosphorus-containing anhydrides > 3.6.1.77  coenzyme A diphosphatase

Name of this ortholog: peroxisomal coenzyme A diphosphatase NUDT7
KEGG ortholog K17879
Symbol: NUDT7
EC: 3.6.1.77

Genes in model organisms:
  Homo sapiens (human): NUDT7
  Mus musculus (house mouse): Nudt7
  Rattus norvegicus (rat): Nudt7
  Danio rerio (zebrafish): nudt7

Cross-references:
  GO: 0010945

References:
  Gasmi L and McLennan AG. The mouse Nudt7 gene encodes a peroxisomal nudix hydrolase specific for coenzyme A and its derivatives. Biochem J 357:33-8 (2001) doi:10.1042/bj3570033
